EC 3.2.1.133: glucan 1,4-alpha-maltohydrolase (BRENDA) (part 1 of 4)
MetaCyc pathways: glycogen biosynthesis I (from ADP-D-Glucose); glycogen degradation I; starch degradation I; starch degradation IV; trehalose biosynthesis V
BRENDA pathways: glycogen biosynthesis
KEGG pathways: Biosynthesis of secondary metabolites; Starch and sucrose metabolism

Outtrup, H.; Norman, B.E. Properties and application of a thermostable maltogenic amylase produced by a strain of Bacillus modified by recombinant-DNA techniques (1984), Starch Staerke, 36, 405-411.
Organisms: Geobacillus stearothermophilus
Natural substrates and products: starch + H2O -> alpha-maltose + ? (exo-acting maltogenic alpha-amylase, removes maltose units from the non-reducing chain ends)
Substrates and products: alpha-cyclodextrin + H2O -> alpha-maltose + alpha-D-glucose (product: molar ratio 10:1); alpha-Schardinger dextrin + H2O -> alpha-maltose + alpha-D-glucose; amylopectin + H2O -> maltose + alpha-D-glucose (product: in the initial stages of hydrolysis enzyme produces maltotetraose, maltotriose and maltose, as the reaction progresses, the maltotriose and maltotetraose disappears, glucose being formed by the splitting of maltotriose into equimolar amounts of maltose and glucose); beta-cyclodextrin + H2O -> alpha-maltose + alpha-D-glucose (product: molar ratio 3:1); maltotetraose + H2O -> alpha-maltose + alpha-D-glucose; maltotriose + H2O -> alpha-maltose + alpha-D-glucose; starch + H2O -> alpha-maltose + ?
Inhibitors (-): CuCl2; HgCl2; no inhibition by sulfhydryl reagents, no inhibition with p-chloromercuribenzoate or Schardinger dextrins; ZnCl2
Molecular weight: 70000 Da (SDS-PAGE)
pH optimum: 5.3
pH range: 3.5-7 (about 65% of activity maximum at pH 3.5, about 35% of activity maximum at pH 7.3)
Temperature optimum: 60 °C
Temperature range: 20-80 °C (about 20% of activity maximum at 30°C, about 60% of activity maximum at 80°C)
pI: 8.5 (determined by thin layer gel-electrofocusing)
pH stability: 4.5-5.5 (stable)
Thermal stability: 60-70 °C (stable at pH 5.5 at 60°C, 25% loss of activity at 70°C)
Cloning: gene amyM cloned in Escherichia coli, transferred with plasmid pDN400 carrier to a Bacillus subtilis 168 host and expressed heterogenously
Application: pharmacology (increasing interest for pure maltose in the pharmaceutical industry, maltose may be used instead of D-glucose for intravenous feeding); synthesis (thermostable maltogenic amylase with industrial potential, suitable for producing high maltose syrups from liquefied starch)

Diderichsen, B.; Christiansen, L. Cloning of a maltogenic alpha-amylase from Bacillus stearothermophilus (1988), FEMS Microbiol. Lett., 56, 53-60.
Organisms: Geobacillus stearothermophilus, Geobacillus stearothermophilus C599
Protein: C599 [Geobacillus stearothermophilus, Geobacillus stearothermophilus C599]
Cloning: gene amyM cloned in Escherichia coli, transferred with plasmid pDN400 carrier to a Bacillus subtilis 168 host and expressed heterogenously [Geobacillus stearothermophilus]
Application: nutrition (utilization of starch from corn, cereals, potatoes, sorghum and other plants as valuable raw material for the production of glucose, fructose, oligosaccharides, and alcohol) [Geobacillus stearothermophilus]; synthesis (industrial processes use heat-stable alpha-amylase for degrading starch) [Geobacillus stearothermophilus]

Dauter, Z.; Dauter, M.; Brzozowski, A.M.; Christensen, S.; Borchert, T.V.; Beier, L.; Wilson, K.S.; Davies, G.J. X-ray structure of Novamyl, the five-domain "maltogenic" alpha-amylase from Bacillus stearothermophilus: maltose and acarbose complexes at 1.7A resolution (1999), Biochemistry, 38, 8385-8392.
Organisms: Geobacillus stearothermophilus
Protein: amyM (P19531)
Names used: Novamyl

Kim, J.S.; Cha, S.S.; Kim, H.J.; Kim, T.J.; Ha, N.C.; Oh, S.T.; Cho, H.S.; Cho, M.J.; Kim, M.J.; Lee, H.S.; Kim, J.W.; Choi, K.Y.; Park, K.H.; Oh, B.H. Crystal structure of a maltogenic amylase provides insights into a catalytic versatility (1999), J. Biol. Chem., 274, 26279-26286.
Organisms: Geobacillus stearothermophilus, Thermus sp.
Protein: atomic coordinates and structure factors, PDB: 1SMA [Thermus sp.]
Natural substrates and products: starch + H2O -> alpha-maltose + ? [Geobacillus stearothermophilus]; starch + H2O -> alpha-maltose + ? (catalyzes the hydrolysis of starch material, central role in carbohydrate metabolism) [Thermus sp.]
Substrates and products: acarbose + H2O -> acarviosine-glucose + alpha-D-glucose [Geobacillus stearothermophilus, Thermus sp.]; beta-cyclodextrin + H2O -> alpha-maltose + alpha-D-glucose [Geobacillus stearothermophilus]; beta-cyclodextrin + H2O -> alpha-maltose + alpha-D-glucose (prefers cyclodextrins to starch or pullulan as substrate) [Thermus sp.]; exhibits dual activity of alpha-D-(1,4)- and alpha-D-(1,6)- glycosidic bond cleavages, shows activity of alpha-D(1,4)- to alpha-D-(1,3), alpha-D-(1,4), or alpha-D-(1,6)-transglycosylation and cleaves acarbose, a pseudotetrasaccharide competitive inhibitor of alpha-amylases [Thermus sp.]; starch + H2O -> alpha-maltose + ? [Thermus sp.]
Subunits: homodimer [Thermus sp.]
Temperature optimum: 60 °C [Geobacillus stearothermophilus, Thermus sp.]
Crystal structure: crystals obtained by vapor diffusion, space group P6(1), cell dimensions of a = b = 118.04 A, c = 266.88 A [Thermus sp.]
Application: biotechnology (natural design of the transglycosylation activtiy of the enzyme at high concentrations of acceptor sugar molecules may now be altered for biotechnological applications to produce branched oligosaccharides with higher efficiency) [Thermus sp.]
Names used: BSMA [Geobacillus stearothermophilus]; ThMA [Thermus sp.]

Kim, M.J.; Lee, S.B.; Lee, H.S.; Lee, S.Y.; Baek, J.S.; Kim, D.; Moon, T.W.; Robyt, J.F.; Park, K.H. Comparative study of the inhibition of alpha-glucosidase, alpha-amylase, and cyclomaltodextrin glucanosyltransferase by acarbose, isoacarbose, and acarviosine-glucose (1999), Arch. Biochem. Biophys., 371, 277-283.
Organisms: Geobacillus stearothermophilus
Substrates and products: acarbose + alpha-D-glucose -> isoacarbose (transglycosylation); acarbose + H2O -> acarviosine-glucose + alpha-D-glucose (hydrolysis)
Names used: BSMA

Cho, H.Y.; Kim, Y.W.; Kim, T.J.; Lee, H.S.; Kim, D.Y.; Kim, J.W.; Lee, Y.W.; Leed, S.; Park, K.H. Molecular characterization of a dimeric intracellular maltogenic amylase of Bacillus subtilis SUH4-2 (2000), Biochim. Biophys. Acta, 1478, 333-340.
Organisms: Bacillus subtilis, Bacillus subtilis SUH4-2
Protein: SUH4-2 [Bacillus subtilis, Bacillus subtilis SUH4-2]
Natural substrates and products: starch + H2O -> alpha-maltose + ? (carbohydrate metabolism in the cytoplasm) [Bacillus subtilis, Bacillus subtilis SUH4-2]
Substrates and products: acarbose + H2O -> acarviosine-glucose + alpha-D-glucose [Bacillus subtilis, Bacillus subtilis SUH4-2]; beta-cyclodextrin + H2O -> alpha-maltose + alpha-D-glucose [Bacillus subtilis, Bacillus subtilis SUH4-2]; pullulan + H2O -> panose + ? [Bacillus subtilis, Bacillus subtilis SUH4-2]; starch + H2O -> alpha-maltose + ? [Bacillus subtilis, Bacillus subtilis SUH4-2]
Localisation: cytoplasm [Bacillus subtilis]; intracellular [Bacillus subtilis]
Subunits: dimer (2 * 64000, monomer-dimer equilibrium, molar ratio 3:2, SDS-PAGE) [Bacillus subtilis]; monomer (monomer-dimer equilibrium, molar ratio 3:2) [Bacillus subtilis]
Molecular weight: 64000 Da (SDS-PAGE) [Bacillus subtilis]; 68830 Da (predicted from nucleotide sequence data) [Bacillus subtilis]; 68900 Da (MALDI-TOF-MS spectra) [Bacillus subtilis]; 109000 Da (native BbmA, gel filtration) [Bacillus subtilis]
Cloning: cloned and expressed in Escherichia coli [Bacillus subtilis]
Application: nutrition (transglycosylation activity of BbmA can be applied for the preparation of branched oligosaccharide mixtures, which are used as low calorie sweeteners or humectants) [Bacillus subtilis]
Names used: BbmA [Bacillus subtilis]

Kim, T.J.; Park, C.S.; Cho, H.Y.; Cha, S.S.; Kim, J.S.; Lee, S.B.; Moon, T.W.; Kim, J.W.; Oh, B.H.; Park, K.H. Role of the glutamate 332 residue in the transglycosylation activity of ThermusMaltogenic amylase (2000), Biochemistry, 39, 6773-6780.
Organisms: Thermus sp.
Natural substrates and products: starch + H2O -> alpha-maltose + ?
Substrates and products: acarbose + alpha-D-glucose -> isoacarbose (transglycosylation); acarbose + H2O -> acarviosine-glucose + alpha-D-glucose (hydrolysis); beta-cyclodextrin + H2O -> alpha-maltose + alpha-D-glucose; pullulan + H2O -> panose + ?
KM: 0.426 mM for acarbose (pH 6.0, 60°C, hydrolysis, wild-type); 0.545 mM for acarbose (pH 6.0, 60°C, hydrolysis, mutant E332D); 1 mM for acarbose (pH 6.0, 60°C, hydrolysis, mutant E332Q); 1.08 mM for acarbose (pH 6.0, 60°C, hydrolysis, mutant E332H)
kcat: 18.7 s-1 for acarbose (pH 6.0, 60°C, hydrolysis, mutant E332H); 41.4 s-1 for acarbose (pH 6.0, 60°C, hydrolysis, mutant E332Q); 45.4 s-1 for acarbose (pH 6.0, 60°C, hydrolysis, mutant E332D); 67.8 s-1 for acarbose (pH 6.0, 60°C, hydrolysis, wild-type)
Variants: E332D (site-directed mutagenesis, significantly decreased transglycosylation activity); E332H (site-directed mutagenesis, replacing Glu 332 with histidine reduces transglycosylation activity significantly, but enhances hydrolysis activity on alpha-(1,3)-, alpha-(1,4)- and alpha-(1,6) glycosidic bonds relative to the wild-type); E332Q (site-directed mutagenesis)
Cloning: wild-type and mutant ThMAs expressed in Escherichia coli
Purification: wild-type and mutant enzymes
Names used: ThMA

Kim, T.J.; Nguyen, V.D.; Lee, H.S.; Kim, M.J.; Cho, H.Y.; Kim, Y.W.; Moon, T.W.; Park, C.S.; Kim, J.W.; Oh, B.H.; Lee, S.B.; Svensson, B.; Park, K.H. Modulation of the multisubstrate specificity of Thermus maltogenic amylase by truncation of the N-terminal domain and by a salt-induced shift of the monomer/dimer equilibrium (2001), Biochemistry, 40, 14182-14190.
Organisms: Thermus sp.
Natural substrates and products: starch + H2O -> alpha-maltose + ?
Substrates and products: beta-cyclodextrin + H2O -> alpha-maltose + alpha-D-glucose
KM: Km 5.34 mg mL-1, starch as substrate, pH 6.0, 60°C, hydrolysis, truncated mutant ThMA-DELTA124; Km 49.7 mg/ml, starch as substrate, pH 6.0, 60°C, wild-type, 1 M KCl; Km 7.72 mg/ml, starch as substrate, pH 6.0, 60°C, truncated mutant ThMA-DELTA124, 1M KCl; Km 61.0 mg/ml, starch as substrate, pH 6.0, 60°C, hydrolysis, wild-type; 0.263 mM for beta-cyclodextrin (pH 6.0, 60°C, hydrolysis, wild-type); 0.308 mM for beta-cyclodextrin (pH 6.0, 60°C, hydrolysis, wild-type, 1 M KCl); 0.36 mM for beta-cyclodextrin (pH 6.0, 60°C, hydrolysis, truncated mutant ThMA DELTA124, 1M KCl); 0.461 mM for beta-cyclodextrin (pH 6.0, 60°C, hydrolysis, truncated mutant ThMA- DELTA124)
kcat: 0.00000343 s-1 for beta-cyclodextrin (pH 6.0, 60°C, hydrolysis, truncated mutant ThMA-DELTA124); 0.00000367 s-1 for beta-cyclodextrin (pH 6.0, 60°C, hydrolysis, truncated mutant ThMA- DELTA124, 1 M KCl); 0.000245 s-1 for starch (pH 6.0, 60°C, hydrolysis, truncated mutant ThMA- DELTA124); 0.000332 s-1 for starch (pH 6.0, 60°C, hydrolysis, truncated mutant ThMA- DELTA124, 1 M KCl); 126 s-1 for beta-cyclodextrin (pH 6.0, 60°C, hydrolysis, wild-type, 1 M KCl); 167 s-1 for beta-cyclodextrin (pH 6.0, 60°C, hydrolysis, wild-type); 301 s-1 for starch (pH 6.0, 60°C, hydrolysis, wild-type); 457 s-1 for starch (pH 6.0, 60°C, hydrolysis, wild-type, 1 M KCl)
Specific activity: 5.4 µmol/min/mg (beta-cyclodextrin as substrate, dimer); 14.2 µmol/min/mg (starch as substrate); 21.1 µmol/min/mg (starch as substrate, 0.2 M KCl); 24 µmol/min/mg (starch as substrate, 0.4 M KCl); 26 µmol/min/mg (starch as substrate, 0.6 M KCl); 26.3 µmol/min/mg (starch as substrate, 0.8 M KCl); 27.6 µmol/min/mg (starch as substrate, 1.0 M KCl); 30.5 µmol/min/mg (soluble starch as substrate, monomer); 194.1 µmol/min/mg (beta-cyclodextrin as substrate, monomer); 206.8 µmol/min/mg (beta-cyclodextrin as substrate, 1.0 M KCl); 210 µmol/min/mg (beta-cyclodextrin as substrate, 0.8 M KCl); 227.2 µmol/min/mg (beta-cyclodextrin as substrate, 0.6 M KCl); 242.9 µmol/min/mg (beta-cyclodextrin as substrate, 0.4 M KCl); 257.8 µmol/min/mg (beta-cyclodextrin as substrate, 0.2 M KCl); 278 µmol/min/mg (beta-cyclodextrin as substrate); 342.7 µmol/min/mg (beta-cyclodextrin as substrate, dimer)
Subunits: dimer (2 * 68000, monomer/dimer equilibrium, ultracentrifugation); homodimer; monomer (truncated mutant ThMAdelta124 exists only as a monomeric form); monomer (1 * 68000, monomer/dimer equilibrium, ratio 48:52, ultracentrifugation)
Molecular weight: 68000 Da (gel filtration); 94000-112000 Da (gel filtration)
Temperature optimum: 45 °C (truncated mutant ThMA-DELTA124); 60 °C
Thermal stability: 60 °C (truncated mutant ThMA-DELTA124 unstable)
Purification: truncated mutant ThMA-DELTA124

Lee, H.S.; Auh, J.H.; Yoon, H.G.; Kim, M.J.; Park, J.H.; Hong, S.S.; Kang, M.H.; Kim, T.J.; Moon, T.W.; Kim, J.W.; Park, K.H. Cooperative action of alpha-glucanotransferase and maltogenic amylase for an improved process of isomaltooligosaccharide (IMO) production (2002), J. Agric. Food Chem., 50, 2812-2817.
Organisms: Geobacillus stearothermophilus
Cloning: cloned and overexpressed in Escherichia coli
Purification: recombinant enzyme
Application: nutrition (production of isomaltosaccharides with various compositions and useful properties is in great demand in the starch industry, efficient process with cooperative action of maltogenic amylase and alpha-glucanotransferase from Thermotoga maritima)
Names used: BSMA

Lee, H.S.; Kim, M.S.; Cho, H.S.; Kim, J.I.; Kim, T.J.; Choi, J.H.; Park, C.; Oh, B.H.; Park, K.H. Cyclomaltodextrinase, neopullulanase, and maltogenic amylase are nearly indistinguishable from each other (2002), J. Biol. Chem., 277, 21891-21897.
Organisms: Thermus sp.
Substrates and products: cyclomaltodextrin + H2O -> alpha-maltose + alpha-D-glucose; nearly indistinguishable from cyclomaltodextrinase from Bacillus sp. and Bacillus stearothermophilus neopullulanase, distinguished from typicsl alpha-amylases by containing a novel N-terminal domain and exhibiting preferential substrate specificities for cyclomaltodextrins over starch
KM: Km 131 mg/ml, starch as substrate, mutant W47A; Km 73.5 mg/ml, starch as substrate, wild-type; 0.174 mM for beta-cyclodextrin (pH 6.0, 60°C, wild-type); 2.03 mM for beta-cyclodextrin (pH 6.0, 60°C, mutant W47A)
kcat: 126 s-1 for beta-cyclodextrin; 180 s-1 for beta-cyclodextrin (pH 6.0, 60°C, mutantW47A); 249 s-1 for starch (pH 6.0, 60°C, wild-type); 335 s-1 for starch (pH 6.0, 60°C, mutant W47A)
Variants: E357L (site-directed mutagenesis); W47A (site-directed mutagenesis)
Subunits: dimer
Crystal structure: mutant E357L, space group P6(1), a = b = 119.09, c = 270.20
Cloning: cloned and overproduced in Escherichia coli MC1061
Purification: mutant E357L
Names used: ThMA

Baek, J.S.; Kim, H.Y.; Abbott, T.P.; Moon, T.W.; Lee, S.B.; Park, C.S.; Park, K.H. Acarviosine-simmondsin, a novel compound obtained from acarviosine-glucose and simmondsin by Thermus maltogenic amylase and its in vivo effect on food intake and hyperglycemia (2003), Biosci. Biotechnol. Biochem., 67, 532-539.
Organisms: Thermus sp.
Natural substrates and products: starch + H2O -> alpha-maltose + ?
Substrates and products: acarbose + alpha-D-glucose -> isoacarbose; cyclomaltodextrin + H2O -> alpha-maltose + alpha-D-glucose; pullulan + H2O -> panose + ?; simmondsin + acarviosine-glucose -> acarviosine-simmondsin + alpha-D-glucose (transglycosylation; product: novel compound in which acarviosine is attached to the glucose-moiety of simmondsin by an alpha-(1,6)-glycosidic linkage, with both antiobesity and hypoglycemic activity)
Application: medicine (synthesis of acarvisione-simmondsin, a novel compound with both antiobesity and hypoglycemic activity)

Kim, Y.W.; Choi, J.H.; Kim, J.W.; Park, C.; Cha, H.; Lee, S.B.; Oh, B.H.; Moon, T.W.; Park, K.H. Directed evolution of Thermus maltogenic amylase toward enhanced thermal resistance (2003), Appl. Environ. Microbiol., 69, 4866-4874.
Organisms: Thermus sp., Thermus sp. IM6501
KM: 0.05 mM for beta-cyclodextrin (pH 6.0, 60°C, hydrolysis, variant DM) [Thermus sp.]; 0.09 mM for beta-cyclodextrin (pH 6.0, 60°C, hydrolysis, variant 4B74) [Thermus sp.]; 0.16 mM for beta-cyclodextrin (pH 6.0, 60°C, hydrolysis, wild-type and variants 3C71, 4B78 and 4A48) [Thermus sp.]; 0.17 mM for beta-cyclodextrin (pH 6.0, 60°C, hydrolysis, variants 1B76, 1B100) [Thermus sp.]; 0.19 mM for beta-cyclodextrin (pH 6.0, 60°C, hydrolysis, variant 2A39) [Thermus sp.]
kcat: 20 s-1 for beta-cyclodextrin (pH 6.0, 60°C, hydrolysis, variants DM and 4B74) [Thermus sp.]; 110 s-1 for beta-cyclodextrin (pH 6.0, 60°C, hydrolysis, variant 4B78) [Thermus sp.]; 120 s-1 for beta-cyclodextrin (pH 6.0, 60°C, hydrolysis, variant 3C71) [Thermus sp.]; 130 s-1 for beta-cyclodextrin (pH 6.0, 60°C, hydrolysis, variant 4A48) [Thermus sp.]; 160 s-1 for beta-cyclodextrin (pH 6.0, 60°C, hydrolysis, wild-type) [Thermus sp.]; 170 s-1 for beta-cyclodextrin (pH 6.0, 60°C, hydrolysis, variant 2A39) [Thermus sp.]; 190 s-1 for beta-cyclodextrin (pH 6.0, 60°C, hydrolysis, variant 1B100) [Thermus sp.]; 200 s-1 for beta-cyclodextrin (pH 6.0, 60°C, hydrolysis, variant 1B76) [Thermus sp.]
Specific activity: 0.2 µmol/min/mg (pH 6.0, 60°C, beta-cyclodextrin as substrate, variant DM) [Thermus sp.]; 0.3 µmol/min/mg (pH 6.0, 60°C, beta-cyclodextrin as substrate, variant 4B74) [Thermus sp.]; 1 µmol/min/mg (pH 6.0, 60°C, beta-cyclodextrin as substrate, variant 4B78) [Thermus sp.]; 1.5 µmol/min/mg (pH 6.0, 60°C, beta-cyclodextrin as substrate, wild-type) [Thermus sp.]; 1.7 µmol/min/mg (pH 6.0, 60°C, beta-cyclodextrin as substrate, variants 2A39, 4A48 and 3C71) [Thermus sp.]; 2 µmol/min/mg (pH 6.0, 60°C, beta-cyclodextrin as substrate, variant 1B100) [Thermus sp.]; 2.1 µmol/min/mg (pH 6.0, 60°C, beta-cyclodextrin as substrate, variant 1B76) [Thermus sp.]
Variants: A398V (random mutagenesis, using DNA shuffling) [Thermus sp.]; I333V (random mutagenesis, using DNA shuffling) [Thermus sp.]; M375T (random mutagenesis, using DNA shuffling) [Thermus sp.]; P453L (random mutagenesis, using DNA shuffling) [Thermus sp.]; Q411L (random mutagenesis, using DNA shuffling) [Thermus sp.]; R26Q (random mutagenesis, using DNA shuffling) [Thermus sp.]; S169N (random mutagenesis, using DNA shuffling) [Thermus sp.]
Temperature optimum: 60 °C (wild-type) [Thermus sp.]; 75 °C (ThMA-DM, highly thermostable mutant enzyme) [Thermus sp.]
Thermal stability: 80 °C (ThMA-DM, highly thermostable mutant enzyme, half-life 172 min, wild type enzyme completely inactivated in less than 1 min) [Thermus sp.]
Purification: wild-type and mutant enzymes [Thermus sp.]

Jung, H.M.; Park, K.H.; Kim, S.Y.; Lee, J.K. L-Glutamate enhances the expression of Thermus maltogenic amylase in Escherichia coli (2004), Biotechnol. Prog., 20, 26-31.
Organisms: Thermus sp., Thermus sp. IM6501
Specific activity: 2.04 µmol/min/mg [Thermus sp.]
Cloning: cloned and expressed in Escherichia coli BL21 (DE3) [Thermus sp.]
Application: synthesis (heterologous protein expression in Escherichia coli may contribute to better industrial production of maltogenic amylase) [Thermus sp.]
Names used: ThMA [Thermus sp.]

Cheong, K.; Tang, S.; Cheong, T.; Cha, H.; Kim, J.; Park, K. Thermostable and alkalophilic maltogenic amylase of Bacillus thermoalkalophilus ET2 in monomer-dimer equilibrium (2005), Biocatal. Biotransform., 23, 79-87.
Organisms: Bacillus thermoalkalophilus, Bacillus thermoalkalophilus ET2
Substrates and products: acarbose + H2O -> D-glucose + acarviosine-glucose [Bacillus thermoalkalophilus, Bacillus thermoalkalophilus ET2]; beta-cyclodextrin + H2O -> maltose + ? (product: mainly hydrolyzed to maltose) [Bacillus thermoalkalophilus, Bacillus thermoalkalophilus ET2]; pullulan + H2O -> panose + ? (product: mainly hydrolyzed to panose) [Bacillus thermoalkalophilus, Bacillus thermoalkalophilus ET2]; starch + H2O -> maltose + ? (product: mainly hydrolyzed to maltose) [Bacillus thermoalkalophilus, Bacillus thermoalkalophilus ET2]
KM: 0.128 mM for beta-cyclodextrin [Bacillus thermoalkalophilus]
Subunits: dimer (monomer:dimer equilibrium with a molar ratio of 54:46 in 50 mM glycine-NaOH buffer pH 8.0) [Bacillus thermoalkalophilus]; monomer (monomer:dimer equilibrium with a molar ratio of 54:46 in 50 mM glycine-NaOH buffer pH 8.0) [Bacillus thermoalkalophilus]
pH optimum: 8 [Bacillus thermoalkalophilus]
Temperature optimum: 70 °C [Bacillus thermoalkalophilus]
Thermal stability: 77 °C (Tm-value at pH 8 is 76.7°C) [Bacillus thermoalkalophilus]
Names used: BTMA [Bacillus thermoalkalophilus]

Park, S.; Cha, H.; Kang, H.; Shim, J.; Woo, E.; Kim, J.; Park, K. Mutagenesis of Ala290, which modulates substrate subsite affinity at the catalytic interface of dimeric ThMA (2005), Biochim. Biophys. Acta, 1751, 170-177.
Organisms: Thermus sp.
Protein: recombinant
Substrates and products: maltoheptaose + H2O -> maltose + D-glucose + ? (product: mutant enzyme A290I produces mostly maltose, while wild-type enzyme produces glucose (32.8%) as well as maltose); maltohexaose + H2O -> ?; maltopentaose + H2O -> ?; maltose + H2O -> 2 D-glucose; maltotetraose + H2O -> maltose + 2 D-glucose (product: mutant enzyme A290I produces mostly maltose, while wild-type enzyme produces glucose (24.8%) as well as maltose); maltotriose + H2O -> ?
KM: 1.13 mM for maltotriose (50°C, pH 6.0, wild-type enzyme); 2.52 mM for maltotriose (50°C, pH 6.0, mutant enzyme A290I); 2.95 mM for maltotetraose (50°C, pH 6.0, mutant enzyme A290I); 3.38 mM for maltotetraose (50°C, pH 6.0, wild-type enzyme); 3.5 mM for maltopentaose (50°C, pH 6.0, mutant enzyme A290I); 3.97 mM for maltopentaose (50°C, pH 6.0, wild-type enzyme); 7.16 mM for maltohexaose (50°C, pH 6.0, wild-type enzyme); 7.53 mM for maltohexaose (50°C, pH 6.0, mutant enzyme A290I); 8.18 mM for maltoheptaose (50°C, pH 6.0, mutant enzyme A290I); 9.21 mM for maltoheptaose (50°C, pH 6.0, wild-type enzyme); 63.43 mM for maltose (50°C, pH 6.0, wild-type enzyme); 427 mM for maltose (50°C, pH 6.0, mutant enzyme A290I)
kcat: 0.037-0.23 s-1 for maltotriose (50°C, pH 6.0, mutant enzyme A29I); 0.04 s-1 for maltose (50°C, pH 6.0, mutant enzyme A290I); 0.29 s-1 for maltose (50°C, pH 6.0, wild-type enzyme); 2 s-1 for maltoheptaose (50°C, pH 6.0, mutant enzyme A290I); 9.2 s-1 for maltohexaose (50°C, pH 6.0, wild-type enzyme); 20-50 s-1 for maltohexaose (50°C, pH 6.0, mutant enzyme A290I); 29.8 s-1 for maltotetraose (50°C, pH 6.0, wild-type enzyme); 42.5 s-1 for maltoheptaose (50°C, pH 6.0, wild-type enzyme); 69.01 s-1 for maltopentaose (50°C, pH 6.0, mutant enzyme A290I); 72.08 s-1 for maltoheptaose (50°C, pH 6.0, mutant enzyme A290I); 79.07 s-1 for maltotriose (50°C, pH 6.0, mutant enzyme A29I); 88.45 s-1 for maltohexaose (50°C, pH 6.0, mutant enzyme A290I); 160.3 s-1 for maltohexaose (50°C, pH 6.0, wild-type enzyme); 173.5 s-1 for maltotetraose (50°C, pH 6.0, mutant enzyme A290I); 197 s-1 for maltopentaose (50°C, pH 6.0, wild-type enzyme); 384.1 s-1 for maltoheptaose (50°C, pH 6.0, wild-type enzyme); 574.1 s-1 for maltotetraose (50°C, pH 6.0, wild-type enzyme); 652.5 s-1 for maltotriose (50°C, pH 6.0, wild-type enzyme)
Variants: A290I (mutant enzyme A290I produces mostly maltose from maltotetraose, while wild-type enzyme produces glucose as well as maltose. kcat/KM of mutant enzyme 290I for maltose is 48times less than that of wild-type enzyme. kcat/Km for maltotriose is 18.5fold lower than wild-type enzyme. kcat/Km for maltotetraose is 2.9fold lower than wild-type enzyme. kcat/Km for maltopentaose is 2.5fold lower than wild-type enzyme. kcat/Km for maltohexaose is 1.9fold lower than wild-type enzyme. kcat/Km for maltoheptaose is 4.7fold lower than wild-type enzyme)
Purification: wild-type and mutant enzyme A290I
Names used: ThMA

Li, D.; Park, S.H.; Shim, J.H.; Lee, H.S.; Tang, S.Y.; Park, C.S.; Park, K.H. In vitro enzymatic modification of puerarin to puerarin glycosides by maltogenic amylase (2004), Carbohydr. Res., 339, 2789-2797.
Organisms: Geobacillus stearothermophilus
Application: medicine (pierarin (daidzein 8-C-glucoside), can be used to treat coronary heart disease, cardiac infarction, problems in ocular blood flow, sudden deafness, and alcoholism. However puerarin cannot be given by injection due to its low solubility in water. To increase its solubility, puerarin is transglycosylated using Bacillus stearothermophilus maltogenic amylase. Two major transfer products are alpha-D-glucosyl-(1,6)-puerarin and alpha-D-maltosyl-(1,6)-puerarin. The solubility of the transfer products is 14 and 168 times higher than that of puerarin, respectively)
Names used: BSMA

Oh, K.W.; Kim, M.J.; Kim, H.Y.; Kim, B.Y.; Baik, M.Y.; Auh, J.H.; Park, C.S. Enzymatic characterization of a maltogenic amylase from Lactobacillus gasseri ATCC 33323 expressed in Escherichia coli (2005), FEMS Microbiol. Lett., 252, 175-181.
Organisms: Lactobacillus gasseri
Protein: ATCC 33323
Substrates and products: beta-cyclodextrin + H2O -> maltose + ? (relative hydrolytic activity towards beta-cyclodextrin, soluble starch and pullulan are 8:1:1.9); enzyme shows hydrolytic activity towards alpha-1,6-glycosidic linkage; pullulan + H2O -> maltose + D-glucose + panose (relative hydrolytic activity towards beta-cyclodextrin, soluble starch and pullulan are 8:1:1.9; product: mainly maltose and glucose with relatively minor quantity of panose and other maltooligosaccharides); soluble starch + H2O -> maltose + ? (relative hydrolytic activity towards beta-cyclodextrin, soluble starch and pullulan are 8:1:1.9)
Metals and ions: Ca2+ (5 mM, causes 20% increase in hydrolysis of starch); Mg2+ (5 mM, causes 9% increase in hydrolysis of starch)
Inhibitors (-): acarbose; Co2+ (5 mM, 76% inhibition); EDTA (5 mM, 74% inhibition); Fe2+ (5 mM, 90% inhibition); Zn2+ (5 mM, 96% inhibition)
Specific activity: 58.7 µmol/min/mg (hydrolysis of beta-cyclodextrin)
Localisation: intracellular
Subunits: tetramer (4 * 65000, SDS-PAGE)
Molecular weight: 65000 Da (4 * 65000, SDS-PAGE); 211000 Da (gel filtration)
Temperature optimum: 55 °C (hydrolysis of beta-cyclodextrin, starch and pullulan)
Temperature range: 30-60 °C (30°C: about 20% of maximal activity with starch, about 25% of maximal activity with beta-cyclodextrin and about 35% of maximal activity with pullulan, 60°C: about 40% of maximal activity with pullulan, about 50% of maximal activity with starch anf about 80% of maximal activity with beta-cyclodextrin)
Cloning: expression in Escherichia coli
Purification: recombinant
Names used: LGMA

Kim, Y.; Kim, D.; Kim, M.; Cha, H.; Park, C.; Moon, T.; Park, K. Engineering Thermus maltogenic amylase with improved thermostability: Probing the role of the conserved calcium binding site in cyclodextrin-degrading enzymes (2005), J. Appl. Glycosci., 52, 7-13.
Organisms: Thermus sp.
Substrates and products: beta-cyclodextrin + H2O -> maltose + ?
Metals and ions: Ca2+ (mutant R26Q/I152N/S153N/S169N/I333V/A398V/Q411L/P453L shows highly improved thermostability and catalytic activity in presence of Ca2+.)
Activators (+): EDTA (increases activity of wild-type enzyme and of mutant enzyme R26Q/S169N/I333V/A398V/Q411L/P453L)
Variants: R26Q/I152N/S153N/S169N/I333V/A398V/Q411L/P453L (mutant enzyme shows highly improved thermostability and catalytic activity in presence of Ca2+)
Temperature optimum: 70 °C (mutant R26Q/S169N/I333V/A398V/Q411L/P453L); 75 °C (mutant R26Q/I152N/S153N/S169N/I333V/A398V/Q411L/P453L)
Thermal stability: 82 °C (Tm-value of mutant R26Q/S169N/I333V/A398V/Q411L/P453L is 81.5°C); 85 °C (Tm-value of mutant enzyme R26Q/I152N/S153N/S169N/I333V/A398V/Q411L/P453L, Tm-value decreases to 79.9°C in presence of EDTA. Tm-value increases to 87.4°C in presence of CaCl2)
Names used: maltogenic amylase

Roh, H.; Kang, S.; Lee, H.; Kim, D.; Byun, S.; Lee, S.; Park, K. Transglycosylation of tagatose with maltotriose by Bacillus stearothermophilus maltogenic amylase (BSMA) (2005), Tetrahedron, 16, 77-82.
Organisms: Geobacillus stearothermophilus
Substrates and products: D-tagatose + maltotriose -> maltosyl-tagatose (transglycosylation)
Application: synthesis (formation of maltosyl-tagatose from D-tagatose and maltotriose with maltogenic amylase. Glucosyl-tagatose is produced from maltosyl-tagatose by removal of a glucosyl moiety by glucoamylase. Glucosyl-tagatose has potential as a low-calorie sweetener and cryostabilizer)
Names used: BSMA

Kim, J.W.; Kim, Y.H.; Lee, H.S.; Yang, S.J.; Kim, Y.W.; Lee, M.H.; Kim, J.W.; Seo, N.S.; Park, C.S.; Park, K.H. Molecular cloning and biochemical characterization of the first archaeal maltogenic amylase from the hyperthermophilic archaeon Thermoplasma volcanium GSS1 (2007), Biochim. Biophys. Acta, 1774, 661-669.
Organisms: Thermoplasma volcanium, Thermoplasma volcanium GSS1
Protein: GSS1 [Thermoplasma volcanium, Thermoplasma volcanium GSS1]
Natural substrates and products: starch + H2O -> alpha-maltose + ? (transglycosylation pattern opposite to that of bacterial maltogenic amylases, predominant formation of alpha-1,4-glycosidic linked transfer products than of alpha-1,6-linked products) [Thermoplasma volcanium, Thermoplasma volcanium GSS1]
Substrates and products: acarbose + H2O -> alpha-maltose + ? [Thermoplasma volcanium, Thermoplasma volcanium GSS1]; beta-cyclodextrin + H2O -> alpha-maltose + alpha-D-glucose (high thermostability, substrate preference dependent on oligomeric state) [Thermoplasma volcanium, Thermoplasma volcanium GSS1]; maltoheptaose + H2O -> maltose + ? [Thermoplasma volcanium]; maltohexaose + H2O -> maltose + ? [Thermoplasma volcanium]; maltopentaose + H2O -> alpha-maltose + ? [Thermoplasma volcanium]; maltotetraose + H2O -> alpha-maltose + ? [Thermoplasma volcanium]; maltotriose + H2O -> alpha-maltose + alpha-D-glucose [Thermoplasma volcanium, Thermoplasma volcanium GSS1]; pullulan + H2O -> alpha-maltose + ? [Thermoplasma volcanium]; soluble starch + H2O -> alpha-maltose + ? [Thermoplasma volcanium]; starch + H2O -> alpha-maltose + ? [Thermoplasma volcanium, Thermoplasma volcanium GSS1]
KM: 1.5 mM for maltoheptaose (kinetic parameters for C14-labelled maltooligosaccharides) [Thermoplasma volcanium]; 1.6 mM for maltotetraose (kinetic parameters for C14-labelled maltooligosaccharides) [Thermoplasma volcanium]; 3.6 mM for maltotriose (kinetic parameters for C14-labelled maltooligosaccharides) [Thermoplasma volcanium]; 3.8 mM for maltohexaose (kinetic parameters for C14-labelled maltooligosaccharides) [Thermoplasma volcanium]; 4.1 mM for soluble starch (estimated for monomeric conformation, in presence of 1 M NaCl) [Thermoplasma volcanium]; 4.4 mM for maltopentaose (kinetic parameters for C14-labelled maltooligosaccharides) [Thermoplasma volcanium]; 13 mM for soluble starch (estimated for the high oligomer conformation) [Thermoplasma volcanium]
Specific activity: specific activity of starch hydrolysis estimated for the high oligomer conformation is about 7 U/mg and for monomeric state about 110 U/mg [Thermoplasma volcanium]
Subunits: oligomer (recombinant protein, high oligomer in solution, dissociation into dimer and monomer mixture by a high concentration of NaCl) [Thermoplasma volcanium]
Molecular weight: 72060 Da (MALDI-TOF) [Thermoplasma volcanium]; 72090 Da (deduced from sequence) [Thermoplasma volcanium]
Temperature range: 75-80 °C (high thermostability, dependent on oligomer structure of the enzyme, optimal activity at 75°C and 80°C for beta-cyclodextrin and soluble starch, half-lifes of 61 min at 75°C and of 24 min at 80°C) [Thermoplasma volcanium]
Thermal stability: high thermostability, half-lives of thermal inactivation and melting temperature tested [Thermoplasma volcanium]
Cloning: expressed in Escherichia coli MC1061 [Thermoplasma volcanium]
Purification: recombinant protein, gel filtration [Thermoplasma volcanium]
Names used: glucan 1,4-alpha-maltohydrolase [Thermoplasma volcanium]; maltogenic amylase [Thermoplasma volcanium]